MECP2 (methyl CpG binding protein 2 (Rett syndrome))
Signalling relations curated in SPIKE. Organism: Homo sapiens.

Member of: MBD (family)
Upstream: MIR132 inhibits (-) MECP2 by mrna stability [Alvarez-Saavedra 2011, PMID 21118894]
Upstream: MIR155 inhibits (-) MECP2. Real-Time RT-PCR [Kuhn 2010, PMID 19897480]
Upstream: MIR802 inhibits (-) MECP2. Real-Time RT-PCR [Kuhn 2010, PMID 19897480]
Upstream: MIR122 inhibits (-) MECP2. Luciferase activity assay [Tsai 2009, PMID 19296470]
Downstream: MECP2 activates (+) PER1 by transcription regulation [Alvarez-Saavedra 2011, PMID 21118894]
Downstream: MECP2 activates (+) PER2 by transcription regulation [Alvarez-Saavedra 2011, PMID 21118894]
Interacts with: SMARCA2 (Y2H) [PMID 17145710]; PRPF40A (IP) [PMID 16713569]; NCOR1 (IP) [PMID 16713569]